Host Interactions of HIV factors (SBML model, repository dongheechoi/2025_graph_data_analysis_pnu) (part 2 of 3)

Organism: Homo sapiens
Annotated as: Reactome R-HSA-162909

Like all viruses, HIV-1 must co-opt the host cell macromolecular transport and processing machinery. HIV-1 Vpr and Rev proteins play key roles in this co-optation. Efficient HIV-1 replication likewise requires evasion of APOBEC3G-mediated mutagenesis of reverse transcripts, a process mediated by the viral Vif protein.

- APOBEC3G [cytosol]: symbol species_180578; Reactome R-HSA-180578; UniProt Q9HC16 APOBEC3G. Derived from a Reactome DefinedSet. This is a list of alternative entities, any of which can perform the given function
- CD28:Nef:Clathrin-coated Pit Adapter Protein Complex [plasma membrane]: symbol species_167636; Reactome R-HSA-167636; UniProt P10747 CD28; UniProt P04601 nef; UniProt Q96CW1 AP2M1. Derived from a Reactome Complex. Here is Reactomes nested structure for this complex: (P10747, P04601, Q96CW1). Reactome uses a nested structure for complexes, which cannot be fully represented in SBML Level 3 Version 1 core
- KPNB1 [cytosol]: symbol species_180733; UniProt Q14974 KPNB1; Reactome R-HSA-180733; Reactome R-MMU-180733; Reactome R-RNO-180733; Reactome R-CFA-180733; Reactome R-BTA-180733; Reactome R-SSC-180733; Reactome R-XTR-180733. Derived from a Reactome EntityWithAccessionedSequence. This is a protein
- APOBEC3G:RTC with deaminated minus sssDNA:tRNA primer:RNA template [cytosol]: symbol species_180744; Reactome R-HSA-180744; UniProt P04618 rev; UniProt P62937 PPIA; UniProt Q9HC16 APOBEC3G; UniProt P69726 vpr; UniProt P05919 vpu; UniProt P69723 vif; UniProt P04591 gag. Derived from a Reactome Complex. Here is Reactomes nested structure for this complex: (P04618, P62937, AF033819, Q9HC16, P69726, P05919, P69723, 2xP04591, Q9HC16, 6xP04585). Reactome uses a nested structure for complexes, which cannot be fully represented in SBML Level 3 Version 1 core
- AP2M1 [plasma membrane]: symbol species_167585; UniProt Q96CW1 AP2M1; Reactome R-HSA-167585; Reactome R-MMU-167585; Reactome R-RNO-167585; Reactome R-CFA-167585; Reactome R-BTA-167585; Reactome R-SSC-167585; Reactome R-DRE-167585. Derived from a Reactome EntityWithAccessionedSequence. This is a protein
- Nef:CD28 Complex [plasma membrane]: symbol species_167629; Reactome R-HSA-167629; UniProt P10747 CD28; UniProt P04601 nef. Derived from a Reactome Complex. Here is Reactomes nested structure for this complex: (P10747, P04601). Reactome uses a nested structure for complexes, which cannot be fully represented in SBML Level 3 Version 1 core
- CD28 [plasma membrane]: symbol species_167632; UniProt P10747 CD28; Reactome R-HSA-167632; Reactome R-MMU-167632; Reactome R-RNO-167632; Reactome R-CFA-167632; Reactome R-BTA-167632; Reactome R-SSC-167632; Reactome R-XTR-167632. Derived from a Reactome EntityWithAccessionedSequence. This is a protein
- multiubiquitinated CD4:Vpu:beta-TrCP_1:Skp1 complex [endoplasmic reticulum membrane]: symbol species_180530; Reactome R-HSA-180530; UniProt P0CG47 UBB; UniProt P01730 CD4; UniProt P62987 UBA52; UniProt P0CG48 UBC; UniProt P63208 SKP1; UniProt Q9Y297 BTRC; UniProt P62979 RPS27A. Derived from a Reactome Complex. Here is Reactomes nested structure for this complex: (9xP0CG47, P01730, 3xP62987, 27xP0CG48, P63208, Q9Y297, 3xP62979, P05919). Reactome uses a nested structure for complexes, which cannot be fully represented in SBML Level 3 Version 1 core
- CD4:Vpu:beta-TrCP_1 [endoplasmic reticulum membrane]: symbol species_180532; Reactome R-HSA-180532; UniProt P01730 CD4; UniProt Q9Y297 BTRC; UniProt P05919 vpu. Derived from a Reactome Complex. Here is Reactomes nested structure for this complex: (P01730, Q9Y297, P05919). Reactome uses a nested structure for complexes, which cannot be fully represented in SBML Level 3 Version 1 core
- SKP1 [cytosol]: symbol species_174150; UniProt P63208 SKP1; Reactome R-HSA-174150; Reactome R-MMU-174150; Reactome R-RNO-174150; Reactome R-CFA-174150; Reactome R-BTA-174150; Reactome R-SSC-174150; Reactome R-DRE-174150. Derived from a Reactome EntityWithAccessionedSequence. This is a protein
- Nef:class I MHC complex:Ap-1:PACS-1 Complex [Golgi membrane]: symbol species_182373; Reactome R-HSA-182373; UniProt Q9BXS5 AP1M1; UniProt P61966 AP1S1; UniProt P04439 HLA-A; UniProt O43747 AP1G1; UniProt Q9Y6Q5 AP1M2; UniProt Q6VY07 PACS1; UniProt Q96PC3 AP1S3. Derived from a Reactome Complex. Here is Reactomes nested structure for this complex: (Q9BXS5, P61966, P04439, O43747, Q9Y6Q5, Q6VY07, Q96PC3, P56377, P61769, P04601, Q10567). Reactome uses a nested structure for complexes, which cannot be fully represented in SBML Level 3 Version 1 core
- RAC1 [cytosol]: symbol species_442615; UniProt P63000 RAC1; Reactome R-HSA-442615; Reactome R-MMU-442615; Reactome R-RNO-442615; Reactome R-CFA-442615; Reactome R-CFA-442615-2; Reactome R-CFA-442615-3; Reactome R-BTA-442615. Derived from a Reactome EntityWithAccessionedSequence. This is a protein
- ADP/ATP translocase monomer (generic) [mitochondrial inner membrane]: symbol species_164858; Reactome R-HSA-164858; UniProt P12235 SLC25A4; UniProt P05141 SLC25A5; UniProt P12236 SLC25A6. Derived from a Reactome DefinedSet. This is a list of alternative entities, any of which can perform the given function
- Vpu:beta-TrCP1:Skp1 complex [endoplasmic reticulum membrane]: symbol species_180567; Reactome R-HSA-180567; UniProt P63208 SKP1; UniProt Q9Y297 BTRC; UniProt P05919 vpu. Derived from a Reactome Complex. Here is Reactomes nested structure for this complex: (P63208, Q9Y297, P05919). Reactome uses a nested structure for complexes, which cannot be fully represented in SBML Level 3 Version 1 core
- ANT1:Vpr complex [mitochondrial inner membrane]: symbol species_180906; Reactome R-HSA-180906; UniProt P12235 SLC25A4; UniProt P05141 SLC25A5; UniProt P69726 vpr; UniProt P12236 SLC25A6. Derived from a Reactome Complex. Here is Reactomes nested structure for this complex: (P12235, P05141, P69726, P12236). Reactome uses a nested structure for complexes, which cannot be fully represented in SBML Level 3 Version 1 core
- ARF1 [cytosol]: symbol species_200826; UniProt P84077 ARF1; Reactome R-HSA-200826; Reactome R-MMU-200826; Reactome R-RNO-200826; Reactome R-CFA-200826; Reactome R-BTA-200826; Reactome R-SSC-200826; Reactome R-DRE-200826. Derived from a Reactome EntityWithAccessionedSequence. This is a protein
- PAK2(1-524) [plasma membrane]: symbol species_164946; UniProt Q13177 PAK2; Reactome R-HSA-164946. Derived from a Reactome EntityWithAccessionedSequence. This is a protein
- RAN:GTP [cytosol]: symbol species_180686; Reactome R-HSA-180686; CHEBI:37565; UniProt P62826 RAN; Reactome R-MMU-180686; Reactome R-RNO-180686; Reactome R-CFA-180686; Reactome R-BTA-180686; Reactome R-SSC-180686. Derived from a Reactome Complex. Here is Reactomes nested structure for this complex: (37565, P62826). Reactome uses a nested structure for complexes, which cannot be fully represented in SBML Level 3 Version 1 core
- APOBEC3G:Vif:Cul5:SCF complex [cytosol]: symbol species_180549; Reactome R-HSA-180549; UniProt Q15370 ELOB; UniProt Q9HC16 APOBEC3G; UniProt P69723 vif; UniProt Q15369 ELOC; UniProt Q93034 CUL5; UniProt P62877 RBX1. Derived from a Reactome Complex. Here is Reactomes nested structure for this complex: (Q15370, Q9HC16, P69723, Q15369, Q93034, Q9HC16, P62877). Reactome uses a nested structure for complexes, which cannot be fully represented in SBML Level 3 Version 1 core
- XPO1 [cytosol]: symbol species_165539; UniProt O14980 XPO1; Reactome R-HSA-165539; Reactome R-MMU-165539; Reactome R-RNO-165539; Reactome R-CFA-165539; Reactome R-BTA-165539; Reactome R-SSC-165539; Reactome R-DRE-165539. Derived from a Reactome EntityWithAccessionedSequence. This is a protein
- CD4:Lck Complex [plasma membrane]: symbol species_167529; Reactome R-HSA-167529; UniProt P06239 LCK; UniProt P01730 CD4. Derived from a Reactome Complex. Here is Reactomes nested structure for this complex: (P06239, P01730). Reactome uses a nested structure for complexes, which cannot be fully represented in SBML Level 3 Version 1 core
- Hck-1:Nef [cytosol]: symbol species_200872; Reactome R-HSA-200872; UniProt P08631 HCK; UniProt P04601 nef. Derived from a Reactome Complex. Here is Reactomes nested structure for this complex: (P08631, P04601). Reactome uses a nested structure for complexes, which cannot be fully represented in SBML Level 3 Version 1 core
- ATP6V1H [plasma membrane]: symbol species_167602; UniProt Q9UI12 ATP6V1H; Reactome R-HSA-167602. Derived from a Reactome EntityWithAccessionedSequence. This is a protein
- LCK [cytosol]: symbol species_167609; UniProt P06239 LCK; Reactome R-HSA-167609; Reactome R-MMU-167609; Reactome R-RNO-167609; Reactome R-CFA-167609; Reactome R-BTA-167609; Reactome R-SSC-167609; Reactome R-DRE-167609. Derived from a Reactome EntityWithAccessionedSequence. This is a protein
- RAN:GTP [nucleoplasm]: symbol species_180738; Reactome R-HSA-180738; CHEBI:37565; UniProt P62826 RAN; Reactome R-MMU-180738; Reactome R-RNO-180738; Reactome R-CFA-180738; Reactome R-BTA-180738; Reactome R-SSC-180738. Derived from a Reactome Complex. Here is Reactomes nested structure for this complex: (37565, P62826). Reactome uses a nested structure for complexes, which cannot be fully represented in SBML Level 3 Version 1 core
- Nef:class I MHC complex [Golgi membrane]: symbol species_182256; Reactome R-HSA-182256; UniProt P04439 HLA-A; UniProt P61769 B2M; UniProt P04601 nef. Derived from a Reactome Complex. Here is Reactomes nested structure for this complex: (P04439, P61769, P04601). Reactome uses a nested structure for complexes, which cannot be fully represented in SBML Level 3 Version 1 core
- ELMO1 [cytosol]: symbol species_200932; UniProt Q92556 ELMO1; Reactome R-HSA-200932; Reactome R-MMU-200932; Reactome R-RNO-200932; Reactome R-CFA-200932; Reactome R-BTA-200932; Reactome R-SSC-200932; Reactome R-XTR-200932. Derived from a Reactome EntityWithAccessionedSequence. This is a protein
- Vpr:importin-alpha complex [cytosol]: symbol species_180623; Reactome R-HSA-180623; UniProt P04618 rev; UniProt O75475 PSIP1; UniProt P52294 KPNA1; UniProt P17096 HMGA1; UniProt P69726 vpr; UniProt P05919 vpu; UniProt P69723 vif. Derived from a Reactome Complex. Here is Reactomes nested structure for this complex: (P04618, O75475, P52294, P17096, P69726, P05919, P69723, 2xP04591, O75531, 4xP04585). Reactome uses a nested structure for complexes, which cannot be fully represented in SBML Level 3 Version 1 core
- Rev:Importin-beta:NPM1 [cytosol]: symbol species_180724; Reactome R-HSA-180724; UniProt P04618 rev; UniProt P06748 NPM1; UniProt Q14974 KPNB1. Derived from a Reactome Complex. Here is Reactomes nested structure for this complex: (P04618, P06748, Q14974). Reactome uses a nested structure for complexes, which cannot be fully represented in SBML Level 3 Version 1 core
- REV (P04618) protein [cytosol]: symbol species_173267; UniProt P04618 rev; Reactome R-HIV-173267. Derived from a Reactome EntityWithAccessionedSequence. This is a protein
- Arf1:Nef:endosomal CD4 [early endosome membrane]: symbol species_200867; Reactome R-HSA-200867; UniProt P84077 ARF1; UniProt P01730 CD4; UniProt P04601 nef. Derived from a Reactome Complex. Here is Reactomes nested structure for this complex: (P84077, P01730, P04601). Reactome uses a nested structure for complexes, which cannot be fully represented in SBML Level 3 Version 1 core
- 26S proteasome [cytosol]: symbol species_68819; Reactome R-HSA-68819; UniProt P25788 PSMA3; UniProt Q99460 PSMD1; UniProt O00232 PSMD12; UniProt P49720 PSMB3; UniProt Q99436 PSMB7; UniProt P20618 PSMB1; UniProt P28072 PSMB6. Derived from a Reactome Complex. Here is Reactomes nested structure for this complex: (2xP25788, Q99460, O00232, 2xP49720, 2xQ99436, 2xP20618, 2xP28072, P43686, P62195, 2xP25786, 2xP28070, P51665, O00487, Q13200, O00231, Q15008, Q9UNM6, P60896, Q16186, 2xP25789, P48556, 2xP28066, P62333, P35998, P17980, 2xP25787, 2xO14818, 2xP49721, O43242, 2xP28074, P62191, 2xP60900). Reactome uses a nested structure for complexes, which cannot be fully represented in SBML Level 3 Version 1 core
- GTP [nucleoplasm]: symbol species_113571; CHEBI:37565; Reactome R-ALL-113571. Derived from a Reactome SimpleEntity. This is a small compound
- CD28:Nef:Clathrin-coated Pit Adapter Protein [cytosol]: symbol species_167631; Reactome R-HSA-167631; UniProt P10747 CD28; UniProt P04601 nef; UniProt Q96CW1 AP2M1. Derived from a Reactome Complex. Here is Reactomes nested structure for this complex: (P10747, P04601, Q96CW1). Reactome uses a nested structure for complexes, which cannot be fully represented in SBML Level 3 Version 1 core
- Cul5-SCF complex [cytosol]: symbol species_180596; Reactome R-HSA-180596; UniProt Q15370 ELOB; UniProt Q15369 ELOC; UniProt Q93034 CUL5; UniProt P62877 RBX1; Reactome R-MMU-180596; Reactome R-RNO-180596; Reactome R-CFA-180596. Derived from a Reactome Complex. Here is Reactomes nested structure for this complex: (Q15370, Q15369, Q93034, P62877). Reactome uses a nested structure for complexes, which cannot be fully represented in SBML Level 3 Version 1 core
- RTC with minus sssDNA:tRNA primer:RNA template [cytosol]: symbol species_173774; Reactome R-HSA-173774; UniProt P04618 rev; UniProt P62937 PPIA; UniProt P69726 vpr; UniProt P05919 vpu; UniProt P69723 vif; UniProt P04591 gag; UniProt P04585 gag-pol. Derived from a Reactome Complex. Here is Reactomes nested structure for this complex: (P04618, P62937, AF033819, P69726, P05919, P69723, 2xP04591, 6xP04585). Reactome uses a nested structure for complexes, which cannot be fully represented in SBML Level 3 Version 1 core
- Nef:T cell Receptor zeta:Lipid Raft: Pak 2 Complex [plasma membrane]: symbol species_167576; Reactome R-HSA-167576; UniProt Q13177 PAK2; UniProt P20963 CD247; UniProt P04601 nef. Derived from a Reactome Complex. Here is Reactomes nested structure for this complex: (Q13177, P20963, P04601). Reactome uses a nested structure for complexes, which cannot be fully represented in SBML Level 3 Version 1 core
- HCK [cytosol]: symbol species_167708; UniProt P08631 HCK; Reactome R-HSA-167708; Reactome R-MMU-167708; Reactome R-RNO-167708; Reactome R-CFA-167708; Reactome R-BTA-167708; Reactome R-SSC-167708; Reactome R-XTR-167708. Derived from a Reactome EntityWithAccessionedSequence. This is a protein
- CD4:Nef:AP-2 Complex:v-ATPase Complex [plasma membrane]: symbol species_167544; Reactome R-HSA-167544; UniProt P53680 AP2S1; UniProt P01730 CD4; UniProt O94973 AP2A2; UniProt O95782 AP2A1; UniProt Q9UI12 ATP6V1H; UniProt P63010 AP2B1; UniProt P04601 nef. Derived from a Reactome Complex. Here is Reactomes nested structure for this complex: (P53680, P01730, O94973, O95782, Q9UI12, P63010, P04601, Q96CW1). Reactome uses a nested structure for complexes, which cannot be fully represented in SBML Level 3 Version 1 core
- KPNA1 [cytosol]: symbol species_180612; UniProt P52294 KPNA1; Reactome R-HSA-180612; Reactome R-MMU-180612; Reactome R-RNO-180612; Reactome R-CFA-180612; Reactome R-BTA-180612; Reactome R-SSC-180612; Reactome R-XTR-180612. Derived from a Reactome EntityWithAccessionedSequence. This is a protein
- Rev multimer-bound HIV-1 mRNA:Crm1:Ran:GTP:NPC [nuclear envelope]: symbol species_165531; Reactome R-HSA-165531; UniProt A8CG34 POM121C; UniProt Q8WUM0 NUP133; UniProt P62826 RAN; UniProt P55735 SEC13; UniProt P57740 NUP107; UniProt Q99567 NUP88; UniProt Q9BVL2 NUP58. Derived from a Reactome Complex. Here is Reactomes nested structure for this complex: (16xA8CG34, 32xQ8WUM0, P62826, 32xP55735, 32xP57740, 32xQ99567, 32xQ9BVL2, O14980, 16xQ96EE3, 32xO75694, 8xP49792, 37565, 32xQ9BVL2, 32xP37198, 32xQ8N1F7, 32xQ9BTX1, 8xP35658, 16xO15504, 32xQ9UKX7, 8xP52948, 2xP04618, 48xP78406, 8xQ9NRG9, AF033819, 16xP12270, 32xQ92621, 16xQ96HA1, 32xQ96EE3, 32xP52948, 16xQ5SRE5, 32xQ8NFH3, 8xP52948, 16xQ8TEM1, 8xP49790, 32xQ9BW27, 32xQ8NFH5, 32xQ8NFH4, 32xQ7Z3B4, 32xQ12769). Reactome uses a nested structure for complexes, which cannot be fully represented in SBML Level 3 Ver
- class I MHC complex [Golgi membrane]: symbol species_182275; Reactome R-HSA-182275; UniProt P04439 HLA-A; UniProt P61769 B2M. Derived from a Reactome Complex. Here is Reactomes nested structure for this complex: (P04439, P61769). Reactome uses a nested structure for complexes, which cannot be fully represented in SBML Level 3 Version 1 core
- Vif:Cul5:SCF complex [cytosol]: symbol species_180539; Reactome R-HSA-180539; UniProt Q15370 ELOB; UniProt P69723 vif; UniProt Q15369 ELOC; UniProt Q93034 CUL5; UniProt P62877 RBX1. Derived from a Reactome Complex. Here is Reactomes nested structure for this complex: (Q15370, P69723, Q15369, Q93034, P62877). Reactome uses a nested structure for complexes, which cannot be fully represented in SBML Level 3 Version 1 core
- AP-1 Complex [cytosol]: symbol species_167717; Reactome R-HSA-167717; UniProt Q9BXS5 AP1M1; UniProt P61966 AP1S1; UniProt O43747 AP1G1; UniProt Q9Y6Q5 AP1M2; UniProt Q96PC3 AP1S3; UniProt P56377 AP1S2; UniProt Q10567 AP1B1. Derived from a Reactome Complex. Here is Reactomes nested structure for this complex: (Q9BXS5, P61966, O43747, Q9Y6Q5, Q96PC3, P56377, Q10567). Reactome uses a nested structure for complexes, which cannot be fully represented in SBML Level 3 Version 1 core
- CD4:Nef Complex [plasma membrane]: symbol species_167596; Reactome R-HSA-167596; UniProt P01730 CD4; UniProt P04601 nef. Derived from a Reactome Complex. Here is Reactomes nested structure for this complex: (P01730, P04601). Reactome uses a nested structure for complexes, which cannot be fully represented in SBML Level 3 Version 1 core
- RanBP1:Ran-GTP:CRM1:Rev-bound mRNA complex [cytosol]: symbol species_180718; Reactome R-HSA-180718; CHEBI:37565; UniProt P04618 rev; UniProt P62826 RAN; UniProt P43487 RANBP1; UniProt O14980 XPO1. Derived from a Reactome Complex. Here is Reactomes nested structure for this complex: (37565, 2xP04618, AF033819, P62826, P43487, O14980). Reactome uses a nested structure for complexes, which cannot be fully represented in SBML Level 3 Version 1 core
- Vif:APOBEC3G complex [cytosol]: symbol species_180543; Reactome R-HSA-180543; UniProt Q9HC16 APOBEC3G; UniProt P69723 vif. Derived from a Reactome Complex. Here is Reactomes nested structure for this complex: (Q9HC16, P69723, Q9HC16). Reactome uses a nested structure for complexes, which cannot be fully represented in SBML Level 3 Version 1 core
- Rev multimer-bound HIV-1 mRNA:Crm1:Ran:GTP [cytosol]: symbol species_165552; Reactome R-HSA-165552; CHEBI:37565; UniProt P04618 rev; UniProt P62826 RAN; UniProt O14980 XPO1. Derived from a Reactome Complex. Here is Reactomes nested structure for this complex: (37565, 2xP04618, AF033819, P62826, O14980). Reactome uses a nested structure for complexes, which cannot be fully represented in SBML Level 3 Version 1 core

Reactions
1. Formation of MHC I:Nef Complex: myristoylated nef [cytosol] + class I MHC complex [Golgi membrane] => Nef:class I MHC complex [Golgi membrane]
   Reactome R-HSA-182243, DOID:526, PMID 15569716
   Nef disrupts the transport of major histocompatibility complex class I molecules by first binding to the the cytoplasmic side of the transmembrane complex.
2. Rev molecules assemble onto the RRE RNA sequence through their ARM sequence: REV (P04618) protein [nucleoplasm] + HIV-1 mRNA [nucleoplasm] => Rev-bound HIV-1 mRNA [nucleoplasm]
   Reactome R-HSA-165027, DOID:526, PMID 2556643, PMID 2406030
   Nuclear export of the unspliced and partially spliced HIV-1 transcripts requires the association of the HIV-1 Rev protein with a cis-acting RNA sequence known as the Rev Response Element (RRE) located within the env gene. The RRE forms a stem loop structure that associates with an arginine-rich RNA binding motif (ARM) within Rev.
3. Degradation of MHC I Complex: Nef:class I MHC complex:AP-1:PACS-1 Complex [early endosome membrane] => myristoylated nef [cytosol] + PACS1 [cytosol] + AP-1 Complex [cytosol]
   Reactome R-HSA-182263, DOID:526, PMID 15569716
   Once the complex of Nef, major histocompatibility complex class I molecules, PACS-1 and AP-1 arrives at the endosome, the MHC I complex is targeted for degradation.
4. Hydrolysis of Ran:GTP to Ran:GDP: RAN:GTP [cytosol] => Ran GTPase:GDP [cytosol] + Pi [cytosol]
   catalyst: Rev multimer-bound HIV-1 mRNA:Crm1:Ran:GTP [cytosol]
   stimulators: RANBP1 [nuclear envelope], RANGAP1 [nuclear envelope]
   Reactome R-HSA-165055, GO:0003924, EC 3.6.5.1, EC 3.6.5.2, EC 3.6.5.3, EC 3.6.5.4, DOID:526, PMID 7878053
   Ran-GAP, a Ran-specific GTPase-activating protein converts Ran-GTP to Ran-GDP, producing a Ran-GTP gradient across the nuclear membrane.
5. Formation of CD8:Nef:AP-2 Complex:v-ATPase Complex: CD8:Nef Complex [plasma membrane] + AP-2 Complex [cytosol] + ATP6V1H [plasma membrane] => CD8:Nef:AP-2 Complex:v-ATPase Complex [plasma membrane]
   Reactome R-HSA-182186, DOID:526, PMID 16103193
   The presence of Nef accelerates endocytosis and lysosomal degradation of the transmembrane glycoprotein CD8. Nef facilitates a cascade of protein interactions that ultimately result in the degradation of internalized CD8 protein. The final set of protein interactions that direct Nef to the beta-subunit of the COPI coatomers are at this time unclear.A number of sites within Nef are proposed to be required for CD8 down-regulation, the myristoylation signal and N-terminal anchor regions, the C-terminal flexible loop, and amino acid positions 57 to 58. Consistent with all reported Nef functions, the myristoylation signal was found to be essential for CD8 down-modulation. The flexible loop contains a dileucine-based internalization motif, which is flanked by acidic clusters and is involved in e
6. Association of RanBP1 with Ran-GTP:CRM1:Rev:mRNA complex: RANBP1 [nuclear envelope] + Rev multimer-bound HIV-1 mRNA:Crm1:Ran:GTP [cytosol] => RanBP1:Ran-GTP:CRM1:Rev-bound mRNA complex [cytosol]
   Reactome R-HSA-180739, DOID:526, PMID 8805303
   Upon translocation to the cytoplasm, RanBP1 associates with Ran-GTP in the Rev-CRM1-Ran-GTP complex.
7. Multi-ubiquitination of APOBEC3G: 3 Ub [cytosol] + APOBEC3G:Vif:Cul5:SCF complex [cytosol] => multi-ubiquitinated APOBEC3G:Vif:Cul5:SCF complex [cytosol]
   catalyst: APOBEC3G:Vif:Cul5:SCF complex [cytosol]
   Reactome R-HSA-180540, GO:0004842, EC 6.3.2.19, DOID:526, PMID 15781449
   APOBEC3G is multi-ubiquitinated by the Vif-Cul5-SCF complex.
8. Association of Vpu with CD4: CD4 [endoplasmic reticulum membrane] + VPU (P05919) [endoplasmic reticulum membrane] => CD4:Vpu complex [endoplasmic reticulum membrane]
   Reactome R-HSA-180606, DOID:526, PMID 9660940
   Vpu is expressed in the ER and associates with a membrane-proximal region in the cytoplasmic tail of CD4.